Curated chemical-gene interactions, Comparative Toxicogenomics Database
Organism: Dugesia japonica

Effects on cell and tissue processes:
- the compound results in decreased cholinesterase activity, in Body Regions (PMID 36173421)

Compound: O,O-diethyl O-3,5,6-trichloro-2-pyridyl phosphate (MeSH C009618)
